Esp23 (MGI:MGI:5295688)
GO-CAM causal activity model. Organism: Mus musculus.

Annotated activities:
- Esp23 has no recorded biological process [GO_REF:0000015]
- Esp23 has pheromone activity [PMID 17935991]
Other statements:
- Esp23 (located in extracellular region) [PMID 17935991]